# His2B:CG33910 (histone H2B)

Organism: Drosophila melanogaster
Source: DroID transcription factor to gene interactions

Targets from REDfly-18-JAN-11 (1):
- kni (knirps)
